MTFMT (Homo sapiens): relations recorded in PathBank
Pathway Commons derived these pairs by rule from the database's reactions. Any PMIDs belong to those reactions, and may not test the pair.

MTFMT catalyses a step that precedes the step catalysed by AMT [PMID 6469978, 21907147].